Drug: Vardenafil hydrochloride hydrate (JAN)
KEGG drug D03260
Also called: Vardenafil monohydrochloride trihydrate; Levitra (TN); Staxyn (TN)

Properties
- Formula: C23H32N6O4S. 3H2O. HCl
- Exact mass: 578.2289
- Mol weight: 579.11

Efficacy
- Vasodilator, Impotence therapy, Phosphodiesterase V inhibitor

Targets
- PDE5

Pathways of the targets
- cGMP-PKG signaling pathway (hsa04022)

Metabolism
- Enzyme: CYP3A4

Class
- Cardiovascular agent
- DG01509  Phosphodiesterase V inhibitor
- Metabolizing enzyme substrate
- DG01633  CYP3A/CYP3A4 substrate
- DG02913  CYP3A4 substrate

Classification
- Anatomical Therapeutic Chemical (ATC) classification > G GENITO URINARY SYSTEM AND SEX HORMONES > G04 UROLOGICALS > G04B UROLOGICALS > G04BE Drugs used in erectile dysfunction > G04BE09 Vardenafil
- USP drug classification > Sexual Disorder Agents > Sexual Disorder Agents (Male) > Vardenafil
- Therapeutic category of drugs in Japan > 2  Agents affecting individual organs > 25  Urogenital and anal organ agents > 259  Miscellaneous > 2590  Miscellaneous
- Drug groups > Cardiovascular agent > DG01509  Phosphodiesterase V inhibitor > DG00487  Vardenafil
- Drug groups > Metabolizing enzyme substrate > DG01633  CYP3A/CYP3A4 substrate > DG02913  CYP3A4 substrate > DG00487  Vardenafil
- Target-based classification of drugs > Enzymes > Hydrolases (EC3) > Phosphodiesterases > PDE5
- New drug approvals in the USA [br08319.html] > New molecular entities and new therapeutic biological products
- New drug approvals in Europe [br08329.html] > European public assessment reports (EPAR) authorised medicine
- New drug approvals in Japan [br08318.html] > Drugs with new active ingredients
- New drug approvals in the USA, Europe and Japan [br08328.html] > Approval dates by FDA, EMA and PMDA
- Drug metabolizing enzymes and transporters [br08309.html] > Drug metabolizing enzymes

Comment
- Treatment of erectile dysfunction
- Therapeutic category: 2590
- ATC code: G04BE09
- Chemical structure group: DG00487
- Product (DG00487): D03260<JP/US>

Cross-references
- PubChem: 17397413
- LigandBox: D03260
